A KEGG ortholog group

Pathways:
Calcium signaling pathway (map04020)
cGMP-PKG signaling pathway (map04022)
Neuroactive ligand-receptor interaction (map04080)
Melanogenesis (map04916)
Relaxin signaling pathway (map04926)
Pathways in cancer (map05200)

Diseases:
Nasopharyngeal cancer (H00054)
Waardenburg syndrome (H00759)
ABCD syndrome (H00823)
Hirschsprung disease (H00910)

Functional classification:
KEGG Orthology (KO) > Brite Hierarchies > Protein families: signaling and cellular processes > G protein-coupled receptors
G protein-coupled receptors > Rhodopsin family > Peptide > Endothelin

The ortholog described above: endothelin receptor type B
KEGG ortholog K04198
Symbol: EDNRB

Genes in model organisms:
Homo sapiens (human): EDNRB
Mus musculus (house mouse): Ednrb
Rattus norvegicus (rat): Ednrb
Danio rerio (zebrafish): ednrba, ednrbb

Cross-references:
GO: 0004962

References:
Elshourbagy NA et al. Molecular characterization and regulation of the human endothelin receptors. J Biol Chem 268:3873-9 (1993) PMID:8440682
